UDP-N-acetyl-alpha-D-glucosamine biosynthesis in Lawsonia intracellularis (strain PHE/MN1-00)

Class: Nucleotide-sugar biosynthesis

Sub-pathway: N-acetyl-alpha-D-glucosamine 1-phosphate from alpha-D-glucosamine 6-phosphate (route II)
Step 2 of 2: Bifunctional protein GlmU, gene glmU (LI0801), UniProt Q1MQ72, EC 2.7.7.23, 2.3.1.157
  alpha-D-glucosamine 1-phosphate + acetyl-CoA = N-acetyl-alpha-D-glucosamine 1-phosphate + CoA + H(+) [RHEA:13725]
  N-acetyl-alpha-D-glucosamine 1-phosphate + UTP + H(+) = UDP-N-acetyl-alpha-D-glucosamine + diphosphate [RHEA:13509]
  Cofactors: Mg(2+)
  Location: Cytoplasm
  Evidence for the pathway: by sequence model

Sub-pathway: UDP-N-acetyl-alpha-D-glucosamine from N-acetyl-alpha-D-glucosamine 1-phosphate
Step 1 of 1: Bifunctional protein GlmU, gene glmU (LI0801), UniProt Q1MQ72, EC 2.7.7.23, 2.3.1.157
  alpha-D-glucosamine 1-phosphate + acetyl-CoA = N-acetyl-alpha-D-glucosamine 1-phosphate + CoA + H(+) [RHEA:13725]
  N-acetyl-alpha-D-glucosamine 1-phosphate + UTP + H(+) = UDP-N-acetyl-alpha-D-glucosamine + diphosphate [RHEA:13509]
  Cofactors: Mg(2+)
  Location: Cytoplasm
  Function: Catalyzes the last two sequential reactions in the de novo biosynthetic pathway for UDP-N-acetylglucosamine (UDP-GlcNAc). The C-terminal domain catalyzes the transfer of acetyl group from acetyl coenzyme A to glucosamine-1-phosphate (GlcN-1-P) to produce N-acetylglucosamine-1-phosphate (GlcNAc-1-P), which is converted into UDP-GlcNAc by the transfer of uridine 5-monophosphate (from uridine 5-triphosphate), a reaction catalyzed by the N-terminal domain.
  Evidence for the pathway: by sequence model
